Aaas (MGI:MGI:2443767)
GO-CAM causal activity model. Organism: Mus musculus.

Annotated activities:
- Aaas acts causally upstream of or within learning [PMID 16479006]
- Aaas acts causally upstream of or within fertilization [PMID 16479006]
- Aaas has no recorded molecular function [GO_REF:0000015]
- Aaas acts causally upstream of or within nucleocytoplasmic transport [GO_REF:0000008]
Other statements:
- Aaas (part of nuclear pore) [GO_REF:0000008]